Glycine biosynthesis in Ehrlichia chaffeensis (strain ATCC CRL-10679 / Arkansas)

Class: Amino-acid biosynthesis

Sub-pathway: glycine from L-serine
Step 1 of 1: Serine hydroxymethyltransferase, gene glyA (ECH_0311), UniProt Q2GHF1, EC 2.1.2.1
  (6R)-5,10-methylene-5,6,7,8-tetrahydrofolate + glycine + H2O = (6S)-5,6,7,8-tetrahydrofolate + L-serine [RHEA:15481]
  Cofactors: pyridoxal 5'-phosphate
  Location: Cytoplasm
  Function: Catalyzes the reversible interconversion of serine and glycine with tetrahydrofolate (THF) serving as the one-carbon carrier. This reaction serves as the major source of one-carbon groups required for the biosynthesis of purines, thymidylate, methionine, and other important biomolecules. Also exhibits THF-independent aldolase activity toward beta-hydroxyamino acids, producing glycine and aldehydes, via a retro-aldol mechanism.
  Evidence for the pathway: by sequence model
